Curated chemical-gene interactions, Comparative Toxicogenomics Database
Organism: Oryctolagus cuniculus

Interactions in context:
- CAT protein results in increased reduction of the compound (PMID 10875680)

Compound: Hydroxyacetylaminofluorene (MeSH D006881)
